Regulon: AraC regulon
Organism: Citrobacter koseri ATCC BAA-895
Source: RegPrecise 3
Regulator type: Transcription factor
Regulation mode: activator (repressor)
Size: 11 genes in 4 operons
Method: comparative genomics reconstruction; positions are relative to the first gene's start codon
Biological process: Arabinose utilization
Effector: Arabinose
Regulator family: AraC
Regulator locus tag: CKO_03318
Regulog: AraC - Enterobacterales

Regulated operons:
- araC. Sites: TCAGGCAGGATCCGCTA-(4)-TATGGATTAAAATGCTA at -278 (score 8.1); TGTGGACATTTCTGTCG-(4)-TATAGACACTTTTGTTA at -204 (score 8.3). Genes: araC (CKO_03318): Arabinose operon regulatory protein, AraC family.
- araF-araG-araH. Sites: CAAGGATTTGCTGGCTG-(4)-TATGGACTAATCTGCTA at -284 (score 8.3); TCTGACAAAACCTTCTT-(4)-TATGTCATTTTCCGCTG at -231 (score 6.3); TATGTCATTTTCCGCTG-(4)-TATGTACGCAATTACTG at -210 (score 7.1). Genes: araF (CKO_01050): L-arabinose-binding periplasmic protein precursor AraF (TC 3.A.1.2.2); araG (CKO_01051): L-arabinose transport ATP-binding protein AraG (TC 3.A.1.2.2); araH (CKO_01052): L-arabinose transport system permease protein (TC 3.A.1.2.2).
- ytfQ-ytfR-ytfT-yjfF. Site: TGACAGGAAAATCCATA-(4)-CAGCTGCTTTTTTCATA at -189 (score 7.5). Genes: ytfQ (CKO_03603): Galactose/arabinose ABC transport system, periplasmic binding protein YtfQ precursor; ytfR (CKO_03602): Galactose/arabinose ABC transport system, ATP-binding protein YtfR (EC 3.6.3.17); ytfT (CKO_03601): Galactose/arabinose ABC transport system, permease protein YtfT; yjfF (CKO_03600): Galactose/arabinose ABC transport system, permease protein YjfF.
- araB-araA-araD. Sites: TAACAAAAGTGTCTATA-(4)-CGACAGAAATGTCCACA at -174 (score 8.3); TAGCATTTTAATCCATA-(4)-TAGCGGATCCTGCCTGA at -100 (score 8.1). Genes: araB (CKO_03319): Ribulokinase (EC 2.7.1.16); araA (CKO_03320): L-arabinose isomerase (EC 5.3.1.4); araD (CKO_03321): L-ribulose-5-phosphate 4-epimerase (EC 5.1.3.4).
